MNXR207312: reaction in the MetaNetX namespace

Reaction: hydrogencarbonate (MNXM1094693) [side 1] + S-Glutathionyl-Ethacrynic-Acid (MNXM1372797) [side 1] + histamine (MNXM635) [side 2] = hydrogencarbonate (MNXM1094693) [side 2] + S-Glutathionyl-Ethacrynic-Acid (MNXM1372797) [side 2] + histamine (MNXM635) [side 1]
Mass and charge balanced. Transport between compartments.

The same reaction in each source database:
- VMH r2484: Bicarbonate [extracellular] + Histamine [cytosol] + S-Glutathionyl-Ethacrynic-Acid [extracellular] => Bicarbonate [cytosol] + Histamine [extracellular] + S-Glutathionyl-Ethacrynic-Acid [cytosol]
